Pathway figure: Canonic Wnt signaling pathway molecules can induce a similar phenotype
Paper: β-Catenin: a transforming actor on many stages. Keiko Miyoshi, et al. Breast Cancer Res. 2003;5(2):63-68. PMC154144, F2
Automatic matches of the figure's words to Homo sapiens gene names (unchecked): WNT10B, CTNNB1, APC

Caption: Canonic Wnt signaling pathway molecules can induce a similar phenotype. When each molecule in the canonic Wnt signaling pathway was activated, they could induce hyperplasias, adenocarcinomas and squamous metaplasias. GSK3, dominant negative glycogen synthase kinase 3β; APC, adenomatous polyposis coli; P, phosphorylated form; dsh, dishevelled.
